Caption: The core enzyme set in FASII. The AccABCD enzyme complex converts acetyl-CoA into malonyl-CoA. Malonyl-CoA:ACP transacylase (FabD) converts malonyl-CoA into malonyl-ACP. The β-ketoacyl-ACP synthase III (FabH) initiates fatty acid synthesis by condensing malonyl-ACP with either 2-methylbutyryl-CoA for branched-chain anteiso fatty acid synthesis or acetyl-CoA for straight-chain fatty acid synthesis to make β-ketoacyl-ACP. The β-ketoacyl-ACP reductase (FabG) reduces β-ketoacyl-ACP to make β-hydroxyacyl-ACP. The β-hydroxyacyl-ACP dehydratase (FabZ) dehydrates β-hydroxyacyl-ACP into trans-2-enoyl-ACP. The enoyl-ACP reductase (FabI) reduces trans-2-enoyl-ACP into acyl-ACP. Acyl-ACP of the appropriate length can be used for phospholipid biosynthesis, whereas β-hydroxyacyl-ACP of the proper length is used for lipopolysaccharide synthesis in Gram-negative bacteria. The figure lists the multiple isoforms of several of these core enzymes that are expressed by different bacteria. The branch points in the pathway for unsaturated fatty acid synthesis are not illustrated. Please refer to a recent review for detailed information on the organism-specific nuances in the operation of FASII ().
Paper: How Bacterial Pathogens Eat Host Lipids: Implications for the Development of Fatty Acid Synthesis Therapeutics. Jiangwei Yao, et al. J Biol Chem. 2015 Mar 6;290(10):5940-5946. PMC4358231, F1
Pathway figure: The core enzyme set in FASII
